Type: protein
Organism: Homo sapiens

Targets:
[this protein] is a component of Condensin I (complex). PMID 32445620
[this protein] is a component of Condensin II (complex). PMID 32445620

Regulator: SMC2
Identifier: O95347
Protein name: Structural maintenance of chromosomes protein 2